Reactions recorded in BMDB (Bos taurus)

DG(18:3(6Z,9Z,12Z)/18:3(9Z,12Z,15Z)/0:0) + Clupanodonyl CoA => TG(18:3(6Z,9Z,12Z)/18:3(9Z,12Z,15Z)/22:5(7Z,10Z,13Z,16Z,19Z)) + Coenzyme A; enzyme: diacylglycerol o-acyltransferase 1
DG(18:3(6Z,9Z,12Z)/18:4(6Z,9Z,12Z,15Z)/0:0) + 5Z,8Z,11Z,14Z-eicosatetraenonyl-CoA => TG(18:3(6Z,9Z,12Z)/18:4(6Z,9Z,12Z,15Z)/20:4(5Z,8Z,11Z,14Z)) + Coenzyme A; enzyme: diacylglycerol o-acyltransferase 1
DG(18:3(6Z,9Z,12Z)/18:4(6Z,9Z,12Z,15Z)/0:0) + Clupanodonyl CoA => TG(18:3(6Z,9Z,12Z)/18:4(6Z,9Z,12Z,15Z)/22:5(7Z,10Z,13Z,16Z,19Z)) + Coenzyme A; enzyme: diacylglycerol o-acyltransferase 1
DG(18:3(6Z,9Z,12Z)/20:0/0:0) + Eicosanoyl-CoA => TG(18:3(6Z,9Z,12Z)/20:0/20:0) + Coenzyme A; enzyme: diacylglycerol o-acyltransferase 1
DG(18:3(6Z,9Z,12Z)/20:0/0:0) + Gondoyl-CoA => TG(18:3(6Z,9Z,12Z)/20:0/20:1(11Z)) + Coenzyme A; enzyme: diacylglycerol o-acyltransferase 1
DG(18:3(6Z,9Z,12Z)/20:0/0:0) + 5Z,8Z,11Z,14Z-eicosatetraenonyl-CoA => TG(18:3(6Z,9Z,12Z)/20:0/20:4(5Z,8Z,11Z,14Z)) + Coenzyme A; enzyme: diacylglycerol o-acyltransferase 1
DG(18:3(6Z,9Z,12Z)/20:0/0:0) + Docosanoyl-CoA => TG(18:3(6Z,9Z,12Z)/20:0/22:0) + Coenzyme A; enzyme: diacylglycerol o-acyltransferase 1
DG(18:3(6Z,9Z,12Z)/20:0/0:0) + Erucoyl-CoA => TG(18:3(6Z,9Z,12Z)/20:0/22:1(13Z)) + Coenzyme A; enzyme: diacylglycerol o-acyltransferase 1
DG(18:3(6Z,9Z,12Z)/20:0/0:0) + Clupanodonyl CoA => TG(18:3(6Z,9Z,12Z)/20:0/22:5(7Z,10Z,13Z,16Z,19Z)) + Coenzyme A; enzyme: diacylglycerol o-acyltransferase 1
DG(18:3(6Z,9Z,12Z)/20:1(11Z)/0:0) + Gondoyl-CoA => TG(18:3(6Z,9Z,12Z)/20:1(11Z)/20:1(11Z)) + Coenzyme A; enzyme: diacylglycerol o-acyltransferase 1
DG(18:3(6Z,9Z,12Z)/20:1(11Z)/0:0) + 5Z,8Z,11Z,14Z-eicosatetraenonyl-CoA => TG(18:3(6Z,9Z,12Z)/20:1(11Z)/20:4(5Z,8Z,11Z,14Z)) + Coenzyme A; enzyme: diacylglycerol o-acyltransferase 1
DG(18:3(6Z,9Z,12Z)/20:1(11Z)/0:0) + Docosanoyl-CoA => TG(18:3(6Z,9Z,12Z)/20:1(11Z)/22:0) + Coenzyme A; enzyme: diacylglycerol o-acyltransferase 1
DG(18:3(6Z,9Z,12Z)/20:1(11Z)/0:0) + Erucoyl-CoA => TG(18:3(6Z,9Z,12Z)/20:1(11Z)/22:1(13Z)) + Coenzyme A; enzyme: diacylglycerol o-acyltransferase 1
DG(18:3(6Z,9Z,12Z)/20:1(11Z)/0:0) + Clupanodonyl CoA => TG(18:3(6Z,9Z,12Z)/20:1(11Z)/22:5(7Z,10Z,13Z,16Z,19Z)) + Coenzyme A; enzyme: diacylglycerol o-acyltransferase 1
DG(18:3(6Z,9Z,12Z)/20:2(11Z,14Z)/0:0) + 5Z,8Z,11Z,14Z-eicosatetraenonyl-CoA => TG(18:3(6Z,9Z,12Z)/20:2n6/20:4(5Z,8Z,11Z,14Z)) + Coenzyme A; enzyme: diacylglycerol o-acyltransferase 1
DG(18:3(6Z,9Z,12Z)/20:2(11Z,14Z)/0:0) + Clupanodonyl CoA => TG(18:3(6Z,9Z,12Z)/20:2n6/22:5(7Z,10Z,13Z,16Z,19Z)) + Coenzyme A; enzyme: diacylglycerol o-acyltransferase 1
DG(18:3(6Z,9Z,12Z)/20:3(5Z,8Z,11Z)/0:0) + 5Z,8Z,11Z,14Z-eicosatetraenonyl-CoA => TG(18:3(6Z,9Z,12Z)/20:3(5Z,8Z,11Z)/20:4(5Z,8Z,11Z,14Z)) + Coenzyme A; enzyme: diacylglycerol o-acyltransferase 1
DG(18:3(6Z,9Z,12Z)/20:3(5Z,8Z,11Z)/0:0) + Clupanodonyl CoA => TG(18:3(6Z,9Z,12Z)/20:3(5Z,8Z,11Z)/22:5(7Z,10Z,13Z,16Z,19Z)) + Coenzyme A; enzyme: diacylglycerol o-acyltransferase 1
DG(18:3(6Z,9Z,12Z)/20:3(8Z,11Z,14Z)/0:0) + 5Z,8Z,11Z,14Z-eicosatetraenonyl-CoA => TG(18:3(6Z,9Z,12Z)/20:3n6/20:4(5Z,8Z,11Z,14Z)) + Coenzyme A; enzyme: diacylglycerol o-acyltransferase 1
DG(18:3(6Z,9Z,12Z)/20:3(8Z,11Z,14Z)/0:0) + Clupanodonyl CoA => TG(18:3(6Z,9Z,12Z)/20:3n6/22:5(7Z,10Z,13Z,16Z,19Z)) + Coenzyme A; enzyme: diacylglycerol o-acyltransferase 1
DG(18:3(6Z,9Z,12Z)/20:4(5Z,8Z,11Z,14Z)/0:0) + 5Z,8Z,11Z,14Z-eicosatetraenonyl-CoA => TG(18:3(6Z,9Z,12Z)/20:4(5Z,8Z,11Z,14Z)/20:4(5Z,8Z,11Z,14Z)) + Coenzyme A; enzyme: diacylglycerol o-acyltransferase 1
DG(18:3(6Z,9Z,12Z)/20:4(5Z,8Z,11Z,14Z)/0:0) + Clupanodonyl CoA => TG(18:3(6Z,9Z,12Z)/20:4(5Z,8Z,11Z,14Z)/22:5(7Z,10Z,13Z,16Z,19Z)) + Coenzyme A; enzyme: diacylglycerol o-acyltransferase 1
DG(18:3(6Z,9Z,12Z)/20:4(8Z,11Z,14Z,17Z)/0:0) + Clupanodonyl CoA => TG(18:3(6Z,9Z,12Z)/20:4(8Z,11Z,14Z,17Z)/22:5(7Z,10Z,13Z,16Z,19Z)) + Coenzyme A; enzyme: diacylglycerol o-acyltransferase 1
DG(18:3(6Z,9Z,12Z)/20:5(5Z,8Z,11Z,14Z,17Z)/0:0) + Clupanodonyl CoA => TG(18:3(6Z,9Z,12Z)/20:5(5Z,8Z,11Z,14Z,17Z)/22:5(7Z,10Z,13Z,16Z,19Z)) + Coenzyme A; enzyme: diacylglycerol o-acyltransferase 1
DG(18:3(6Z,9Z,12Z)/22:0/0:0) + Docosanoyl-CoA => TG(18:3(6Z,9Z,12Z)/22:0/22:0) + Coenzyme A; enzyme: diacylglycerol o-acyltransferase 1
DG(18:3(6Z,9Z,12Z)/22:0/0:0) + Erucoyl-CoA => TG(18:3(6Z,9Z,12Z)/22:0/22:1(13Z)) + Coenzyme A; enzyme: diacylglycerol o-acyltransferase 1
DG(18:3(6Z,9Z,12Z)/22:0/0:0) + Clupanodonyl CoA => TG(18:3(6Z,9Z,12Z)/22:0/22:5(7Z,10Z,13Z,16Z,19Z)) + Coenzyme A; enzyme: diacylglycerol o-acyltransferase 1
DG(18:3(6Z,9Z,12Z)/22:1(13Z)/0:0) + Erucoyl-CoA => TG(18:3(6Z,9Z,12Z)/22:1(13Z)/22:1(13Z)) + Coenzyme A; enzyme: diacylglycerol o-acyltransferase 1
DG(18:3(6Z,9Z,12Z)/22:1(13Z)/0:0) + Clupanodonyl CoA => TG(18:3(6Z,9Z,12Z)/22:1(13Z)/22:5(7Z,10Z,13Z,16Z,19Z)) + Coenzyme A; enzyme: diacylglycerol o-acyltransferase 1
DG(18:3(6Z,9Z,12Z)/22:2(13Z,16Z)/0:0) + Clupanodonyl CoA => TG(18:3(6Z,9Z,12Z)/22:2(13Z,16Z)/22:5(7Z,10Z,13Z,16Z,19Z)) + Coenzyme A; enzyme: diacylglycerol o-acyltransferase 1
DG(18:3(6Z,9Z,12Z)/22:4(7Z,10Z,13Z,16Z)/0:0) + Clupanodonyl CoA => TG(18:3(6Z,9Z,12Z)/22:4(7Z,10Z,13Z,16Z)/22:5(7Z,10Z,13Z,16Z,19Z)) + Coenzyme A; enzyme: diacylglycerol o-acyltransferase 1
DG(18:3(6Z,9Z,12Z)/22:5(4Z,7Z,10Z,13Z,16Z)/0:0) + Clupanodonyl CoA => TG(18:3(6Z,9Z,12Z)/22:5(4Z,7Z,10Z,13Z,16Z)/22:5(7Z,10Z,13Z,16Z,19Z)) + Coenzyme A; enzyme: diacylglycerol o-acyltransferase 1
DG(18:3(6Z,9Z,12Z)/22:5(7Z,10Z,13Z,16Z,19Z)/0:0) + Clupanodonyl CoA => TG(18:3(6Z,9Z,12Z)/22:5(7Z,10Z,13Z,16Z,19Z)/22:5(7Z,10Z,13Z,16Z,19Z)) + Coenzyme A; enzyme: diacylglycerol o-acyltransferase 1
DG(18:3(9Z,12Z,15Z)/18:3(9Z,12Z,15Z)/0:0) + Eicosanoyl-CoA => TG(18:3(9Z,12Z,15Z)/18:3(9Z,12Z,15Z)/20:0)[iso3] + Coenzyme A; enzyme: diacylglycerol o-acyltransferase 1
DG(18:3(9Z,12Z,15Z)/18:3(9Z,12Z,15Z)/0:0) + Gondoyl-CoA => TG(18:3(9Z,12Z,15Z)/18:3(9Z,12Z,15Z)/20:1(11Z)) + Coenzyme A; enzyme: diacylglycerol o-acyltransferase 1
DG(18:3(9Z,12Z,15Z)/18:3(9Z,12Z,15Z)/0:0) + Docosanoyl-CoA => TG(18:3(9Z,12Z,15Z)/18:3(9Z,12Z,15Z)/22:0) + Coenzyme A; enzyme: diacylglycerol o-acyltransferase 1
DG(18:3(9Z,12Z,15Z)/18:3(9Z,12Z,15Z)/0:0) + Erucoyl-CoA => TG(18:3(9Z,12Z,15Z)/18:3(9Z,12Z,15Z)/22:1(13Z)) + Coenzyme A; enzyme: diacylglycerol o-acyltransferase 1
DG(18:3(9Z,12Z,15Z)/18:3(9Z,12Z,15Z)/0:0) + Clupanodonyl CoA => TG(18:3(9Z,12Z,15Z)/18:3(9Z,12Z,15Z)/22:5(7Z,10Z,13Z,16Z,19Z)) + Coenzyme A; enzyme: diacylglycerol o-acyltransferase 1
DG(18:3(9Z,12Z,15Z)/18:4(6Z,9Z,12Z,15Z)/0:0) + Clupanodonyl CoA => TG(18:3(9Z,12Z,15Z)/18:4(6Z,9Z,12Z,15Z)/22:5(7Z,10Z,13Z,16Z,19Z)) + Coenzyme A; enzyme: diacylglycerol o-acyltransferase 1
DG(18:3(9Z,12Z,15Z)/20:0/0:0) + Eicosanoyl-CoA => TG(18:3(9Z,12Z,15Z)/20:0/20:0) + Coenzyme A; enzyme: diacylglycerol o-acyltransferase 1
DG(18:3(9Z,12Z,15Z)/20:0/0:0) + Docosanoyl-CoA => TG(18:3(9Z,12Z,15Z)/20:0/22:0) + Coenzyme A; enzyme: diacylglycerol o-acyltransferase 1
DG(18:3(9Z,12Z,15Z)/20:0/0:0) + Erucoyl-CoA => TG(18:3(9Z,12Z,15Z)/20:0/22:1(13Z)) + Coenzyme A; enzyme: diacylglycerol o-acyltransferase 1
DG(18:3(9Z,12Z,15Z)/20:0/0:0) + Clupanodonyl CoA => TG(18:3(9Z,12Z,15Z)/20:0/22:5(7Z,10Z,13Z,16Z,19Z)) + Coenzyme A; enzyme: diacylglycerol o-acyltransferase 1
DG(18:3(9Z,12Z,15Z)/20:1(11Z)/0:0) + Gondoyl-CoA => TG(18:3(9Z,12Z,15Z)/20:1(11Z)/20:1(11Z)) + Coenzyme A; enzyme: diacylglycerol o-acyltransferase 1
DG(18:3(9Z,12Z,15Z)/20:1(11Z)/0:0) + Docosanoyl-CoA => TG(18:3(9Z,12Z,15Z)/20:1(11Z)/22:0) + Coenzyme A; enzyme: diacylglycerol o-acyltransferase 1
DG(18:3(9Z,12Z,15Z)/20:1(11Z)/0:0) + Erucoyl-CoA => TG(18:3(9Z,12Z,15Z)/20:1(11Z)/22:1(13Z)) + Coenzyme A; enzyme: diacylglycerol o-acyltransferase 1
DG(18:3(9Z,12Z,15Z)/20:1(11Z)/0:0) + Clupanodonyl CoA => TG(18:3(9Z,12Z,15Z)/20:1(11Z)/22:5(7Z,10Z,13Z,16Z,19Z)) + Coenzyme A; enzyme: diacylglycerol o-acyltransferase 1
DG(18:3(9Z,12Z,15Z)/20:2(11Z,14Z)/0:0) + Clupanodonyl CoA => TG(18:3(9Z,12Z,15Z)/20:2n6/22:5(7Z,10Z,13Z,16Z,19Z)) + Coenzyme A; enzyme: diacylglycerol o-acyltransferase 1
DG(18:3(9Z,12Z,15Z)/20:3(5Z,8Z,11Z)/0:0) + Clupanodonyl CoA => TG(18:3(9Z,12Z,15Z)/20:3(5Z,8Z,11Z)/22:5(7Z,10Z,13Z,16Z,19Z)) + Coenzyme A; enzyme: diacylglycerol o-acyltransferase 1
DG(18:3(9Z,12Z,15Z)/20:3(8Z,11Z,14Z)/0:0) + Clupanodonyl CoA => TG(18:3(9Z,12Z,15Z)/20:3n6/22:5(7Z,10Z,13Z,16Z,19Z)) + Coenzyme A; enzyme: diacylglycerol o-acyltransferase 1
DG(18:3(9Z,12Z,15Z)/20:4(5Z,8Z,11Z,14Z)/0:0) + 5Z,8Z,11Z,14Z-eicosatetraenonyl-CoA => TG(20:4(5Z,8Z,11Z,14Z)/20:4(5Z,8Z,11Z,14Z)/18:3(9Z,12Z,15Z))[iso3] + Coenzyme A; enzyme: diacylglycerol o-acyltransferase 1
DG(18:3(9Z,12Z,15Z)/20:4(5Z,8Z,11Z,14Z)/0:0) + Clupanodonyl CoA => TG(18:3(9Z,12Z,15Z)/20:4(5Z,8Z,11Z,14Z)/22:5(7Z,10Z,13Z,16Z,19Z)) + Coenzyme A; enzyme: diacylglycerol o-acyltransferase 1
DG(18:3(9Z,12Z,15Z)/20:4(8Z,11Z,14Z,17Z)/0:0) + Clupanodonyl CoA => TG(18:3(9Z,12Z,15Z)/20:4(8Z,11Z,14Z,17Z)/22:5(7Z,10Z,13Z,16Z,19Z)) + Coenzyme A; enzyme: diacylglycerol o-acyltransferase 1
DG(18:3(9Z,12Z,15Z)/20:5(5Z,8Z,11Z,14Z,17Z)/0:0) + Clupanodonyl CoA => TG(18:3(9Z,12Z,15Z)/20:5(5Z,8Z,11Z,14Z,17Z)/22:5(7Z,10Z,13Z,16Z,19Z)) + Coenzyme A; enzyme: diacylglycerol o-acyltransferase 1
DG(18:3(9Z,12Z,15Z)/22:0/0:0) + Docosanoyl-CoA => TG(18:3(9Z,12Z,15Z)/22:0/22:0) + Coenzyme A; enzyme: diacylglycerol o-acyltransferase 1
DG(18:3(9Z,12Z,15Z)/22:0/0:0) + Erucoyl-CoA => TG(18:3(9Z,12Z,15Z)/22:0/22:1(13Z)) + Coenzyme A; enzyme: diacylglycerol o-acyltransferase 1
DG(18:3(9Z,12Z,15Z)/22:0/0:0) + Clupanodonyl CoA => TG(18:3(9Z,12Z,15Z)/22:0/22:5(7Z,10Z,13Z,16Z,19Z)) + Coenzyme A; enzyme: diacylglycerol o-acyltransferase 1
DG(18:3(9Z,12Z,15Z)/22:1(13Z)/0:0) + Erucoyl-CoA => TG(18:3(9Z,12Z,15Z)/22:1(13Z)/22:1(13Z)) + Coenzyme A; enzyme: diacylglycerol o-acyltransferase 1
DG(18:3(9Z,12Z,15Z)/22:1(13Z)/0:0) + Clupanodonyl CoA => TG(18:3(9Z,12Z,15Z)/22:1(13Z)/22:5(7Z,10Z,13Z,16Z,19Z)) + Coenzyme A; enzyme: diacylglycerol o-acyltransferase 1
DG(18:3(9Z,12Z,15Z)/22:2(13Z,16Z)/0:0) + Clupanodonyl CoA => TG(18:3(9Z,12Z,15Z)/22:2(13Z,16Z)/22:5(7Z,10Z,13Z,16Z,19Z)) + Coenzyme A; enzyme: diacylglycerol o-acyltransferase 1